Spermidine export protein mdtI (mdtI, PA1540)

Organism: Pseudomonas aeruginosa PAO1
Location: Cell inner membrane; Multi-pass membrane protein
General function: Involved in spermidine transmembrane transporter activity
Specific function: Catalyzes the excretion of spermidine. Can also confer resistance to deoxycholate and SDS

Metabolites:
Hydrogen ion; Spermidine

Gene Ontology:
Component: cell part; integral to membrane; intrinsic to membrane; membrane part